The Shaker-like Peptide Inhibitor, Kappa-actitoxin-Ate1a (Ate1a) Family (TC 8.B.31)
============================================================

Transporter Classification Database family. Class 8: Accessory Factors Involved in Transport; subclass 8.B: Ribosomally synthesized protein/peptide toxins/agonists that target channels and carriers. 1 transport systems.

8.B.31.1.1  The shaker-like K+ channel inhibitor, Κ-actitoxin-Ate1a. See family description and Madio et al. 2018. This protein is also listed under TC# 1.A.1.2.12.
Example: Ate1a of Actinia tenebrosa (Australian red waratah sea anemone)
Protein: KCNA1 (Q09470) - Potassium voltage-gated channel subfamily A member 1 - Homo sapiens (Human) - 6 TMS - Membrane / Multi-pass membrane protein
Structures: 2AFL
OMIM: 160120, 176260
PMIDs: 16541075, 15489334, 2128063, 12907802, 15837928, 7842011, 8541859, 8845167, 8871592, 9600245, 10355668, 11026449, 11013453, 15532032, 17136396
Pfam: PF00520, PF02214